chlorophyll a biosynthesis (from chlorophyllide a₂) II

Organism: Arabidopsis thaliana
Source: AraCyc PMN 17

Reactions in order:
1. chlorophyllide a2 + NADPH + H+ => chlorophyllide a + NADP+ (EC 1.3.1.75; RXN-5286)
   no enzyme is linked to this step in the database
2. H+ + chlorophyllide a + geranylgeranyl pyrophosphate => geranylgeranyl chlorophyll a + pyrophosphate (EC 2.5.1.62; RXN-7663)
   enzyme: chlorophyll synthetase, encoded by G4 (AT3G51820); evidence: PMID 8552034. Note: The Arabidopsis gene G4 was isolated from etiolated seedlings [PMID 8552034], and shown to encode for an enzyme with chlorophyll synthetase activity when heterologously expressed in E. coli. The enzyme catalyzes the esterification of both chlorophyllides a and b with identical efficiency. However their esterification was shown to occur faster in the presence of geranylgeranyl pyrophosphate (GGPP) than phytyl pyrophosphate (PhyPP). The following values were assessed for the initial esterification: 8.5 pmol.min^-1.mg^-1 protein for ChlaGG and ChlbGG, and only 3.0 and 4.0 pmol.min^-1.mg^-1 protein for ChlaPhy and ChlbPhy, respectively. The esterification continued with both GGPP and PhyPP until about 90% of the substrates were esterified (20-40 min for GGPP and 40-60 min for PhyPP). The reactions stopped after about 60 min, at which time no significant difference in the yield of products esterified with PP and Phy was detectable.
3. geranylgeranyl chlorophyll a + NADPH + H+ => dihydrogeranylgeranyl chlorophyll a + NADP+ (EC 1.3.1; RXN-7664)
   enzyme: geranylgeranyl reductase, encoded by AT1G74470; evidence: PMID 9492312. Note: A cDNA containing the Arabidopsis thaliana At1g74470 gene was expressed in E. coli and shown to encode for a multifunctional enzyme with geranylgeranyl reductase activity. This enzyme catalyzes the reduction of prenylated geranylgeranyl-chlorophyll a to phytyl-chlorophyll a (chlorophyll a) involved specifically in chlorophyll a biosynthesis (from chlorophyllide a₂) II, as well as free geranylgeranyl pyrophosphate to phytyl pyrophosphate, a compound which is evenly distributed to the different subplastidial pathways of prenyllipids (3,8-divinyl-chlorophyllide a biosynthesis (from uroporphyrinogen-III) I (aerobic, light-dependent),phylloquinol biosynthesis,vitamin E biosynthesis (tocopherols)). The enzyme requires reducing agents for activity [PMID 9492312]. It has been postulated that, due to its weak hydrophobicity, this enzyme might easily partition between the thylakoid and the plastid envelope membranes and can thus be recruited for either the chlorophyll or the prenylquinone pathways.
4. dihydrogeranylgeranyl chlorophyll a + NADPH + H+ => tetrahydrogeranylgeranyl chlorophyll a + NADP+ (EC 1.3.1; RXN-7665)
   enzyme: geranylgeranyl reductase, encoded by AT1G74470; evidence: PMID 9492312. Note: A cDNA containing the Arabidopsis thaliana At1g74470 gene was expressed in E. coli and shown to encode for a multifunctional enzyme with geranylgeranyl reductase activity. This enzyme catalyzes the reduction of prenylated geranylgeranyl-chlorophyll a to phytyl-chlorophyll a (chlorophyll a) involved specifically in chlorophyll a biosynthesis (from chlorophyllide a₂) II, as well as free geranylgeranyl pyrophosphate to phytyl pyrophosphate, a compound which is evenly distributed to the different subplastidial pathways of prenyllipids (3,8-divinyl-chlorophyllide a biosynthesis (from uroporphyrinogen-III) I (aerobic, light-dependent),phylloquinol biosynthesis,vitamin E biosynthesis (tocopherols)). The enzyme requires reducing agents for activity [PMID 9492312]. It has been postulated that, due to its weak hydrophobicity, this enzyme might easily partition between the thylakoid and the plastid envelope membranes and can thus be recruited for either the chlorophyll or the prenylquinone pathways.
5. tetrahydrogeranylgeranyl chlorophyll a + NADPH + H+ => chlorophyll a + NADP+ (EC 1.3.1; RXN-7666)
   enzyme: geranylgeranyl reductase, encoded by AT1G74470; evidence: PMID 9492312. Note: A cDNA containing the Arabidopsis thaliana At1g74470 gene was expressed in E. coli and shown to encode for a multifunctional enzyme with geranylgeranyl reductase activity. This enzyme catalyzes the reduction of prenylated geranylgeranyl-chlorophyll a to phytyl-chlorophyll a (chlorophyll a) involved specifically in chlorophyll a biosynthesis (from chlorophyllide a₂) II, as well as free geranylgeranyl pyrophosphate to phytyl pyrophosphate, a compound which is evenly distributed to the different subplastidial pathways of prenyllipids (3,8-divinyl-chlorophyllide a biosynthesis (from uroporphyrinogen-III) I (aerobic, light-dependent),phylloquinol biosynthesis,vitamin E biosynthesis (tocopherols)). The enzyme requires reducing agents for activity [PMID 9492312]. It has been postulated that, due to its weak hydrophobicity, this enzyme might easily partition between the thylakoid and the plastid envelope membranes and can thus be recruited for either the chlorophyll or the prenylquinone pathways.

Genes (2): G4, AT1G74470

Identifier: PWY-5064
Pathway class: Chlorophyll a Biosynthesis
Linked pathways: chlorophyll a -> chlorophyll cycle; chlorophyllide a -> 3,8-divinyl-chlorophyllide a biosynthesis (from uroporphyrinogen-III) I (aerobic, light-dependent)
References: PMID 9492312

Summary:
Supporting evidence for this pathway in Arabidopsis thaliana col: This pathway is on the list of Accept-If-Predicted Pathways (AIPP) generated for the COMET project, which includes pathways that are present widely throughout the plant kingdom. The AIPP list contains pathways that are automatically accepted if they are predicted for any plant species database. However, AIPP pathways are not automatically imported into databases if they are not predicted by the Pathologic program. Summary from MetaCyc: General Background Chlorophyll is a green photosynthetic pigment found in photosynthetic plants, algae, and bacteria. Its name is derived from ancient Greek: chloros = green and phyllon = leaf. Chlorophyll functions as the main light harvesting pigment in photosynthesis, capturing photons and transfering them to the reaction centers. Chlorophyll absorbs mostly in the blue and, to a lesser extent, red portions of the electromagnetic spectrum, hence its intense green color. There are several variants of chlorophyll (chlorophyll a, chlorophyll a', chlorophyll b, chlorophyll b', chlorophyll c1, chlorophyll c2, chlorophyll d, chlorophyll d', chlorophyll f and chlorophyll f'). About This Pathway Chlorophyll a and chlorophyll b (Chlb) are esterified by a phytol side chain. The esterification of the side chain is the last step in the chlorophyll biosynthesis pathway. It has been shown that the enzyme that is responsible for the esterification, EC 2.5.1.62, can attach either a phytol chain (see chlorophyll a biosynthesis (from chlorophyllide a₂) I) or a geranylgeriol side chain (in both cases a diphosphate form is used by the enzyme). In the latter case, the geranylgeraniol side chain is reduced after the esterification by EC 1.3.1.83, producing a phytyl side chain in three steps [PMID 9492312].
